Organism: Homo sapiens

Complexes listed under this subunit:
- ETS1, [this subunit] [PDB; PDB:5zmc]
- Bcl3/NF-kappaB2 complex: BCL3, [this subunit] [Compleat; PMID 9407099]
- NF-kappaB DNA-binding transcription factor complex, p52/RelB: [this subunit], RELB [ComplexPortal, KEGG-MEDICUS; PMID 14755292, 30205516, 17072323]
- NF-kappaB transcription regulation complex, p52/p52: [this subunit] x2 [ComplexPortal, PDB; PMID 9384586, 14755292, 30205516, 17072323; PDB:7vup, PDB:7cli, PDB:1a3q, PDB:7w7l, PDB:7vuq]

Subunit: NFKB2